MNXR170840: reaction in the MetaNetX namespace

Reaction: D-apiofuranose (MNXM491545) = aldehydo-D-apiose (MNXM734756)
Mass and charge balanced.
Compounds:
- D-apiofuranose (MNXM491545; chebi:141215), C5H10O5, charge 0, SMILES OC[C@@]1(O)COC(O)[C@@H]1O
- aldehydo-D-apiose (MNXM734756; chebi:16689), C5H10O5, charge 0, SMILES O=C[C@H](O)C(O)(CO)CO

The same reaction in each source database:
- MetaCyc RXN-21521: aldehydo-D-apiose <=> D-apiofuranose
- Rhea 57040: aldehydo-D-apiose = D-apiofuranose
